CSK (C-terminal Src kinase)
Gallus gallus, PhosphoSitePlus kinase-substrate dataset

Notation: residue and position, then seven residues on each side, with modifiable residues in lower case

Substrates (1):
- SRC (SRC proto-oncogene, non-receptor tyrosine kinase): Y527 FTSTEPQyQPGENL_ (in vivo and in vitro, human kinase)
